L-serine biosynthesis in Salmonella dublin (strain CT_02021853)

Class: Amino-acid biosynthesis

Sub-pathway: L-serine from 3-phospho-D-glycerate
Step 2 of 3: Phosphoserine aminotransferase, gene serC (SeD_A1041), UniProt B5FQ49, EC 2.6.1.52
  O-phospho-L-serine + 2-oxoglutarate = 3-phosphooxypyruvate + L-glutamate [RHEA:14329]
  4-(phosphooxy)-L-threonine + 2-oxoglutarate = (R)-3-hydroxy-2-oxo-4-phosphooxybutanoate + L-glutamate [RHEA:16573]
  Cofactors: pyridoxal 5'-phosphate
  Location: Cytoplasm
  Function: Catalyzes the reversible conversion of 3-phosphohydroxypyruvate to phosphoserine and of 3-hydroxy-2-oxo-4-phosphonooxybutanoate to phosphohydroxythreonine.
  Evidence for the pathway: by sequence model
